An enzyme

This enzyme is Deleted entry.
EC 2.1.1.92
Class: Transferases > Transferring one-carbon groups > Methyltransferases

Comment:
Deleted entry: bergaptol O-methyltransferase. Now included with EC 2.1.1.69, 5-hydroxyfuranocoumarin 5-O-methyltransferase. The reaction with bergaptol is a specific example of the general reaction associated with EC 2.1.1.69

History:
EC 2.1.1.92 created 1989, deleted 2006
